SynGO synapse annotation of Vamp2
Organism: Rattus norvegicus
Type: Gene Ontology causal activity model
Rationale: Figure 3A-B: immunoEM shows labelling with the VAMP2 antibody in both the PSD and in scattered postsynaptic vesicles. The small postsynaptic vesicles were located deeply within the postsynaptic cytoplasm or adjacent to the plasma membrane, both at the PSD and lateral plasma membrane. Clusters of a few VAMP2 positive vesicles were often seen at the plasma membrane close to the PSD Figure 4: confocal images of immunolabeled dissociated rat hippocampal cultures Figure 4A-C: Immunolabeling showed punctate staining with anti-VAMP2 along neuronal dendrites. Figure 4D-4F: VAMP2 colocalized with presynaptic vesicle marker, synaptophysin Figure 4G-4I: VAMP2 colocalized with PSD95 Antibody specificity control using KD in figure 1.. Experimental description: Anti-VAMP2 was raised in rabbit immunized with recombinant VAMP2/synaptobrevin protein (amino acid 1-96, 15% identical with VAMP1 amino acid 1-96). Anti-VAMP2 was used for postembedding electron microscopy (EM) and immunofluorescence confocal microscopy. Specificity of the antibody was verified in fig 1. adult male Wistar rats, 2-4 months, (from Scanbur, Nittedal, Norway), weighing 250-300 g, were used for EM, and 1-4 day-old Wistar rats for primary hippocampal cultures
Gene products: Vamp2

Annotated activities:
1. activity of Vamp2 [cell-based assay, confocal microscopy, electron microscopy, immunodetection assay: PMID 26488171]
   occurs in: postsynaptic density (part of hippocampal formation) [PMID 26488171]